prostaglandin E3(out) + 2 (S)-lactate(in) = prostaglandin E3(in) + 2 (S)-lactate(out)
Rhea reaction RHEA:74351

Participants:
- prostaglandin E3 [prostaglandin E3(1−)] (outside): CHEBI:133132; formula C20H29O5, charge -1; SMILES CC/C=C\C[C@H](O)/C=C/[C@H]1[C@H](O)CC(=O)[C@@H]1C/C=C\CCCC(=O)[O-]
- 2 x (S)-lactate (inside): CHEBI:16651; formula C3H5O3, charge -1; SMILES C[C@H](O)C(=O)[O-]
- prostaglandin E3 [prostaglandin E3(1−)] (inside): CHEBI:133132; formula C20H29O5, charge -1; SMILES CC/C=C\C[C@H](O)/C=C/[C@H]1[C@H](O)CC(=O)[C@@H]1C/C=C\CCCC(=O)[O-]
- 2 x (S)-lactate (outside): CHEBI:16651; formula C3H5O3, charge -1; SMILES C[C@H](O)C(=O)[O-]
Reaction SMILES (left to right): CC/C=C\C[C@H](O)/C=C/[C@H]1[C@H](O)CC(=O)[C@@H]1C/C=C\CCCC(=O)[O-].C[C@H](O)C(=O)[O-].C[C@H](O)C(=O)[O-]>>CC/C=C\C[C@H](O)/C=C/[C@H]1[C@H](O)CC(=O)[C@@H]1C/C=C\CCCC(=O)[O-].C[C@H](O)C(=O)[O-].C[C@H](O)C(=O)[O-]
Status: approved, transport across a membrane, chemically balanced.

Enzymes curated in Swiss-Prot (3 proteins, 3 organisms):
- Homo sapiens (Human): SLCO2A1, Solute carrier organic anion transporter family member 2A1 (Q92959; experimental; PMID:26692285)
- Mus musculus (Mouse): Slco2a1, Solute carrier organic anion transporter family member 2A1 (Q9EPT5; curator inference; PMID:26692285)
- Rattus norvegicus (Rat): Slco2a1, Solute carrier organic anion transporter family member 2A1 (Q00910; by similarity)

Literature: PMID:26692285
